Causal activity model. Organism: Mus musculus.

1. activity of Npr2 [mutant phenotype: PMID 15572448]
   part of: multicellular organism growth [PMID 15572448]
2. activity of Npr2 [mutant phenotype: PMID 15572448]
   part of: limb development [PMID 15572448]
3. activity of Npr2 [mutant phenotype: PMID 15572448]
   part of: female genitalia development [PMID 15572448]
4. activity of Npr2 [mutant phenotype: PMID 15572448]
   part of: endochondral ossification [PMID 15572448]

Gene products: Npr2

Model: Npr2 mouse PMID:15572448